Pathway: phosphatidylethanolamine biosynthesis
Organism: Cricetulus griseus (Chinese hamster) (Cricetulus barabensis griseus)

Class: Phospholipid metabolism

Member: Phosphatidylserine decarboxylase proenzyme, mitochondrial, gene Pisd, UniProt P27465, EC 4.1.1.65
  a 1,2-diacyl-sn-glycero-3-phospho-L-serine + H(+) => a 1,2-diacyl-sn-glycero-3-phosphoethanolamine + CO2 [RHEA:20828] PMID:2007589
  Cofactors: pyruvate
  Location: [Phosphatidylserine decarboxylase beta chain]: Mitochondrion inner membrane; Single-pass membrane protein; Intermembrane side. [Phosphatidylserine decarboxylase alpha chain]: Mitochondrion inner membrane; Peripheral membrane protein; Intermembrane side. Cytoplasm. Mitochondrion inner membrane. Lipid droplet
  Function: Catalyzes the formation of phosphatidylethanolamine (PtdEtn) from phosphatidylserine (PtdSer). Plays a central role in phospholipid metabolism and in the interorganelle trafficking of phosphatidylserine. May be involved in lipid droplet biogenesis at the endoplasmic reticulum membrane (By similarity).
  Evidence for the pathway: curator inference (PMID:2007589)
